soyasapogenol B (cpd28844) in ModelSEED biochemistry

formula C30H50O3, charge 0, mass 458.723

Formed in:
- CPD2GG-5266 <=> soyasapogenol B (rxn28831, EC 1.14.-.-)
Consumed in:
- soyasapogenol B <=> 3-rha-gal-glc soyasapogenol B (rxn28830, EC 2.4.-.-)